Subunit: UBA52 (part 1 of 2)
Organism: Homo sapiens

Complexes listed under this subunit:
1. UBA52, KLF1 [PDB; PDB:2mbh]
2. Ub:E2: UBE2C, UBA52 [SIGNOR]
3. Ub:E2: UBE2A, UBA52 [SIGNOR]
4. Ub:E2: UBE2M, UBA52 [SIGNOR]
5. Ub:E2: UBE2K, UBA52 [SIGNOR]
6. Ub:E2: UBE2N, UBA52 [SIGNOR]
7. Ub:E2: UBE2H, UBA52 [SIGNOR]
8. Ub:E2: UBA52, UBE2B [SIGNOR]
9. Ub:E2: UBA52, UBE2I [SIGNOR]
10. Ub:E2: UBA52, UBE2S [SIGNOR]
11. Ub:E2: UBA52, UBE2U [SIGNOR]
12. Ub:E2: UBA52, UBE2W [SIGNOR]
13. Ub:E2: UBA52, UBE2Z [SIGNOR]
14. Ub:E2: UBA52, UBE2T [SIGNOR]
15. Ub:E2: UBA52, BIRC6 [SIGNOR]
16. Ub:E2: UBE2L5, UBA52 [SIGNOR]
17. Ub:E2: UBE2L6, UBA52 [SIGNOR]
18. Ub:E2: UBE2D1, UBA52 [SIGNOR]
19. Ub:E2: UBE2E1, UBA52 [SIGNOR]
20. Ub:E2: UBE2G2, UBA52 [SIGNOR]
21. Ub:E2: UBE2D3, UBA52 [SIGNOR]
22. Ub:E2: UBE2G1, UBA52 [SIGNOR]
23. Ub:E2: UBE2D2, UBA52 [SIGNOR]
24. Ub:E2: UBA52, UBE2L3 [SIGNOR]
25. Ub:E2: UBA52, UBE2V1 [SIGNOR]
26. Ub:E2: UBA52, UBE2V2 [SIGNOR]
27. Ub:E2: UBA52, UBE2NL [SIGNOR]
28. Ub:E2: UBA52, UBE2R2 [SIGNOR]
29. Ub:E2: UBA52, UBE2Q1 [SIGNOR]
30. Ub:E2: UBA52, UBE2J2 [SIGNOR]
31. Ub:E2: UBA52, UBE2Q2 [SIGNOR]
32. Ub:E2: UBA52, UBE2E3 [SIGNOR]
33. Ub:E2: UBA52, UBE2E2 [SIGNOR]
34. Ub:E2: UBA52, UBE2D4 [SIGNOR]
35. Ub:E2: UBA52, UBE2J1 [SIGNOR]
36. UBA52, FAAP20 [PDB; PDB:2mur]
37. UBA52, TP53BP1 [PDB; PDB:5j26]
38. Ub:RING_E3: CBL, UBA52 [SIGNOR]
39. Ub:RING_E3: PML, UBA52 [SIGNOR]
40. Ub:RING_E3: UBA52, RLF [SIGNOR]
41. Ub:RBR_E3: UBA52, CUL9 [SIGNOR]
42. Ub:RING_E3: UBA52, UNK [SIGNOR]
43. Ub:HECT_E3: WWP2, UBA52 [SIGNOR]
44. Ub:HECT_E3: UBR5, UBA52 [SIGNOR]
45. Ub:HECT_E3: UBA52, G2E3 [SIGNOR]
46. Ub:HECT_E3: UBA52, ITCH [SIGNOR]
47. Ub:RING_E3: MDM4, UBA52 [SIGNOR]
48. Ub:RING_E3: MID1, UBA52 [SIGNOR]
49. Ub:RING_E3: PJA2, UBA52 [SIGNOR]
50. Ub:RING_E3: RNF8, UBA52 [SIGNOR]
51. Ub:RING_E3: LTN1, UBA52 [SIGNOR]
52. Ub:RBR_E3: ARIH2, UBA52 [SIGNOR]
53. Ub:RING_E3: RAG1, UBA52 [SIGNOR]
54. Ub:RING_E3: PEX2, UBA52 [SIGNOR]
55. Ub:RING_E3: BMI1, UBA52 [SIGNOR]
56. Ub:RING_E3: TTC3, UBA52 [SIGNOR]
57. Ub:RING_E3: RBX1, UBA52 [SIGNOR]
58. Ub:RING_E3: UBA52, RNF4 [SIGNOR]
59. Ub:RING_E3: UBA52, XIAP [SIGNOR]
60. Ub:RING_E3: UBA52, MDM2 [SIGNOR]
61. Ub:RING_E3: UBA52, NFX1 [SIGNOR]
62. Ub:RING_E3: UBA52, CBLB [SIGNOR]
63. Ub:RING_E3: UBA52, HLTF [SIGNOR]
64. Ub:RING_E3: UBA52, ZXDC [SIGNOR]
65. Ub:RING_E3: UBA52, OBI1 [SIGNOR]
66. Ub:RING_E3: UBA52, MAEA [SIGNOR]
67. Ub:RING_E3: UBA52, BRAP [SIGNOR]
68. Ub:RING_E3: UBA52, DTX2 [SIGNOR]
69. Ub:RING_E3: UBA52, DTX1 [SIGNOR]
70. Ub:RING_E3: UBA52, MIB1 [SIGNOR]
71. Ub:RING_E3: UBA52, IHO1 [SIGNOR]
72. Ub:RING_E3: UBA52, VPS8 [SIGNOR]
73. Ub:RING_E3: UBA52, LNX2 [SIGNOR]
74. Ub:RING_E3: UBA52, DTX3 [SIGNOR]
75. Ub:RING_E3: UBA52, PJA1 [SIGNOR]
76. Ub:RING_E3: UBA52, COP1 [SIGNOR]
77. Ub:RING_E3: UBA52, LNX1 [SIGNOR]
78. Ub:RING_E3: UBA52, RFFL [SIGNOR]
79. Ub:RING_E3: UBA52, MUL1 [SIGNOR]
80. Ub:RING_E3: UBA52, MIB2 [SIGNOR]
81. Ub:RBR_E3: UBA52, RNF31 [SIGNOR]
82. Ub:RING_E3: UBA52, CHFR [SIGNOR]
83. Ub:RING_E3: UBA52, RNF2 [SIGNOR]
84. Ub:RING_E3: UBA52, RNF5 [SIGNOR]
85. Ub:RING_E3: UBA52, PHF7 [SIGNOR]
86. Ub:RBR_E3: UBA52, RBCK1 [SIGNOR]
87. Ub:RING_E3: UBA52, UNKL [SIGNOR]
88. Ub:RING_E3: UBA52, RLIM [SIGNOR]
89. Ub:RING_E3: UBA52, BFAR [SIGNOR]
90. Ub:RING_E3: UBA52, RNF7 [SIGNOR]
91. Ub:RBR_E3: UBA52, RNF14 [SIGNOR]
92. Ub:RING_E3: UBA52, MID2 [SIGNOR]
93. Ub:RING_E3: UBA52, AMFR [SIGNOR]
94. Ub:RING_E3: UBA52, CBLC [SIGNOR]
95. Ub:RING_E3: UBA52, RNF6 [SIGNOR]
96. Ub:RING_E3: UBA52, DTX4 [SIGNOR]
97. Ub:RBR_E3: UBA52, ARIH1 [SIGNOR]
98. Ub:HECT_E3: AREL1, UBA52 [SIGNOR]
99. Ub:HECT_E3: HERC2, UBA52 [SIGNOR]
100. Ub:HECT_E3: NEDD4, UBA52 [SIGNOR]
101. Ub:HECT_E3: UBA52, UBE3A [SIGNOR]
102. Ub:HECT_E3: UBA52, HERC3 [SIGNOR]
103. Ub:HECT_E3: UBA52, UBE3C [SIGNOR]
104. Ub:HECT_E3: UBA52, HERC1 [SIGNOR]
105. Ub:HECT_E3: UBA52, HERC4 [SIGNOR]
106. Ub:HECT_E3: UBA52, HECW1 [SIGNOR]
107. Ub:HECT_E3: UBA52, UBE3B [SIGNOR]
108. Ub:HECT_E3: UBA52, HUWE1 [SIGNOR]
109. Ub:HECT_E3: UBA52, HERC6 [SIGNOR]
110. Ub:HECT_E3: UBA52, HACE1 [SIGNOR]
111. Ub:HECT_E3: UBA52, HECW2 [SIGNOR]
112. Ub:HECT_E3: UBA52, HERC5 [SIGNOR]
113. Ub:RING_E3: MEX3A, UBA52 [SIGNOR]
114. Ub:RING_E3: TRAF5, UBA52 [SIGNOR]
115. Ub:RING_E3: PEX12, UBA52 [SIGNOR]
116. Ub:RING_E3: KMT2D, UBA52 [SIGNOR]
117. Ub:RING_E3: SIAH2, UBA52 [SIGNOR]
118. Ub:RING_E3: MGRN1, UBA52 [SIGNOR]
119. Ub:RING_E3: PEX10, UBA52 [SIGNOR]
120. Ub:RING_E3: RNF40, UBA52 [SIGNOR]
121. Ub:RING_E3: TRIM3, UBA52 [SIGNOR]
122. Ub:RING_E3: RFPL1, UBA52 [SIGNOR]
123. Ub:RING_E3: RFPL2, UBA52 [SIGNOR]
124. Ub:RING_E3: RFPL3, UBA52 [SIGNOR]
125. Ub:RING_E3: UBOX5, UBA52 [SIGNOR]
126. Ub:RING_E3: UBE4B, UBA52 [SIGNOR]
127. Ub:RING_E3: ZFPL1, UBA52 [SIGNOR]
128. Ub:RING_E3: CNOT4, UBA52 [SIGNOR]
129. Ub:RING_E3: PCGF2, UBA52 [SIGNOR]
130. Ub:RING_E3: BRCA1, UBA52 [SIGNOR]
131. Ub:RING_E3: VPS41, UBA52 [SIGNOR]
132. Ub:RING_E3: MNAT1, UBA52 [SIGNOR]
133. Ub:RING_E3: UBA52, MECOM [SIGNOR]
134. Ub:RING_E3: UBA52, RING1 [SIGNOR]
135. Ub:RING_E3: UBA52, TRAF2 [SIGNOR]
136. Ub:RING_E3: UBA52, MKRN3 [SIGNOR]
137. Ub:RING_E3: UBA52, TRAF3 [SIGNOR]
138. Ub:RING_E3: UBA52, BIRC3 [SIGNOR]
139. Ub:RING_E3: UBA52, BIRC2 [SIGNOR]
140. Ub:RING_E3: UBA52, RAPSN [SIGNOR]
141. Ub:RING_E3: UBA52, UBE4A [SIGNOR]
142. Ub:RING_E3: UBA52, SHPRH [SIGNOR]
143. Ub:RING_E3: UBA52, PCGF3 [SIGNOR]
144. Ub:RING_E3: UBA52, RNFT1 [SIGNOR]
145. Ub:RING_E3: UBA52, DCST1 [SIGNOR]
146. Ub:RING_E3: UBA52, RC3H1 [SIGNOR]
147. Ub:RING_E3: UBA52, MEX3C [SIGNOR]
148. Ub:RING_E3: UBA52, RNF20 [SIGNOR]
149. Ub:RING_E3: UBA52, RNF43 [SIGNOR]
150. Ub:RING_E3: UBA52, PLAG1 [SIGNOR]
151. Ub:RING_E3: UBA52, RFWD3 [SIGNOR]
152. Ub:RING_E3: UBA52, WDR59 [SIGNOR]
153. Ub:RING_E3: UBA52, TRAF7 [SIGNOR]
154. Ub:RING_E3: UBA52, MEX3B [SIGNOR]
155. Ub:RING_E3: UBA52, NFXL1 [SIGNOR]
156. Ub:RING_E3: UBA52, ARK2C [SIGNOR]
157. Ub:RING_E3: UBA52, CBLL1 [SIGNOR]
158. Ub:RING_E3: UBA52, RNF44 [SIGNOR]
159. Ub:RING_E3: UBA52, RBBP6 [SIGNOR]
160. Ub:RING_E3: UBA52, PCGF5 [SIGNOR]
161. Ub:RING_E3: UBA52, SYVN1 [SIGNOR]
162. Ub:RING_E3: UBA52, MEX3D [SIGNOR]
163. Ub:RING_E3: UBA52, DZIP3 [SIGNOR]
164. Ub:RING_E3: UBA52, SIAH1 [SIGNOR]
165. Ub:RING_E3: UBA52, SIAH3 [SIGNOR]
166. Ub:RING_E3: UBA52, RNF10 [SIGNOR]
167. Ub:RING_E3: UBA52, CBLL2 [SIGNOR]
168. Ub:RING_E3: UBA52, ZNRF1 [SIGNOR]
169. Ub:RING_E3: UBA52, KMT2C [SIGNOR]
170. Ub:RING_E3: UBA52, ZNRF2 [SIGNOR]
171. Ub:RING_E3: UBA52, DTX3L [SIGNOR]
172. Ub:RING_E3: UBA52, ZNRF4 [SIGNOR]
173. Ub:RING_E3: UBA52, MYLIP [SIGNOR]
174. Ub:RING_E3: UBA52, RNF34 [SIGNOR]
175. Ub:RING_E3: UBA52, RNF25 [SIGNOR]
176. Ub:RING_E3: UBA52, BIRC7 [SIGNOR]
177. Ub:RING_E3: UBA52, RNFT2 [SIGNOR]
178. Ub:RING_E3: UBA52, BIRC8 [SIGNOR]
179. Ub:RING_E3: UBA52, RCHY1 [SIGNOR]
180. Ub:RING_E3: UBA52, UHRF2 [SIGNOR]
181. Ub:RING_E3: UBA52, UHRF1 [SIGNOR]
182. Ub:RING_E3: UBA52, BARD1 [SIGNOR]
183. Ub:RING_E3: UBA52, PCGF1 [SIGNOR]
184. Ub:RING_E3: UBA52, TRAF4 [SIGNOR]
185. Ub:RING_E3: UBA52, TRAIP [SIGNOR]
186. Ub:RING_E3: UBA52, RNF17 [SIGNOR]
187. Ub:RING_E3: UBA52, RNF26 [SIGNOR]
188. Ub:RING_E3: UBA52, PCGF6 [SIGNOR]
189. Ub:RING_E3: UBA52, TRIM8 [SIGNOR]
190. Ub:RING_E3: UBA52, TRIM9 [SIGNOR]
191. Ub:RING_E3: UBA52, TRIM7 [SIGNOR]
192. Ub:RING_E3: UBA52, TRIM6 [SIGNOR]
193. Ub:RING_E3: UBA52, TRIM5 [SIGNOR]
194. Ub:RING_E3: UBA52, TRIM4 [SIGNOR]
195. Ub:RING_E3: UBA52, TRIM2 [SIGNOR]
196. Ub:RING_E3: UBA52, MKRN2 [SIGNOR]
197. Ub:RING_E3: UBA52, RNF32 [SIGNOR]
198. Ub:RING_E3: UBA52, RNF38 [SIGNOR]
199. Ub:RING_E3: UBA52, VPS11 [SIGNOR]
200. Ub:RING_E3: UBA52, RNF39 [SIGNOR]
201. Ub:RING_E3: UBA52, RNF41 [SIGNOR]
202. Ub:RING_E3: UBA52, RC3H2 [SIGNOR]
203. Ub:RING_E3: UBA52, RAD18 [SIGNOR]
204. Ub:RING_E3: UBA52, FANCL [SIGNOR]
205. Ub:RBR_E3: UBA52, RNF216 [SIGNOR]
206. Ub:RING_E3: UBA52, KCMF1 [SIGNOR]
207. Ub:RING_E3: UBA52, PHRF1 [SIGNOR]
208. Ub:RING_E3: UBA52, VPS18 [SIGNOR]
209. Ub:RBR_E3: UBA52, ANKIB1 [SIGNOR]
210. Ub:RING_E3: UBA52, MKRN1 [SIGNOR]
211. Ub:RING_E3: UBA52, ZNRF3 [SIGNOR]
212. Ub:RING_E3: UBA52, RNF24 [SIGNOR]
213. Ub:RING_E3: UBA52, RNF11 [SIGNOR]
214. Ub:RING_E3: UBA52, TRAF6 [SIGNOR]
215. Ub:RBR_E3: UBA52, RNF19A [SIGNOR]
216. UBA52 x2, CYLD x2 [PDB; PDB:7owc]
217. Ub:HECT_E3: UBA52, TRIP12 [SIGNOR]
218. Ub:HECT_E3: UBA52, HECTD3 [SIGNOR]
219. Ub:HECT_E3: UBA52, HECTD2 [SIGNOR]
220. Ub:HECT_E3: UBA52, SMURF1 [SIGNOR]
221. Ub:HECT_E3: UBA52, HECTD1 [SIGNOR]
222. Ub:HECT_E3: UBA52, HECTD4 [SIGNOR]
223. Ub:RING_E3: RNF222, UBA52 [SIGNOR]
224. Ub:RING_E3: TRIM64, UBA52 [SIGNOR]
225. Ub:RING_E3: TRIM75, UBA52 [SIGNOR]
226. Ub:RING_E3: RFPL4A, UBA52 [SIGNOR]
227. Ub:RING_E3: RNF223, UBA52 [SIGNOR]
228. Ub:RING_E3: TRIM77, UBA52 [SIGNOR]
229. Ub:RING_E3: RNF225, UBA52 [SIGNOR]
230. Ub:RING_E3: RNF103, UBA52 [SIGNOR]
231. Ub:RING_E3: TRIM38, UBA52 [SIGNOR]
232. Ub:RING_E3: TRIM24, UBA52 [SIGNOR]
233. Ub:RING_E3: O34567, UBA52 [SIGNOR]
234. Ub:RING_E3: TRIM13, UBA52 [SIGNOR]
235. Ub:RING_E3: MYCBP2, UBA52 [SIGNOR]
236. Ub:RING_E3: NEURL1, UBA52 [SIGNOR]
237. Ub:RING_E3: TRIM37, UBA52 [SIGNOR]
238. Ub:RING_E3: TRIM49, UBA52 [SIGNOR]
239. Ub:RING_E3: RNF224, UBA52 [SIGNOR]
240. Ub:RING_E3: TRIM27, UBA52 [SIGNOR]
241. Ub:RING_E3: TRIM21, UBA52 [SIGNOR]
242. Ub:RING_E3: TRIM23, UBA52 [SIGNOR]
243. Ub:RBR_E3: RNF144A, UBA52 [SIGNOR]
244. Ub:RING_E3: UBA52, TRIM26 [SIGNOR]
245. Ub:RING_E3: UBA52, TRIM32 [SIGNOR]
246. Ub:RING_E3: UBA52, MAP3K1 [SIGNOR]
247. Ub:RING_E3: UBA52, MKRN4P [SIGNOR]
248. Ub:RING_E3: UBA52, TRIM25 [SIGNOR]
249. Ub:RING_E3: UBA52, LONRF1 [SIGNOR]
250. Ub:RING_E3: UBA52, LONRF2 [SIGNOR]
251. Ub:RING_E3: UBA52, RNF151 [SIGNOR]
252. Ub:RING_E3: UBA52, TRIM71 [SIGNOR]
253. Ub:RING_E3: UBA52, RNF212 [SIGNOR]
254. Ub:RING_E3: UBA52, TRIM60 [SIGNOR]
255. Ub:RING_E3: UBA52, LONRF3 [SIGNOR]
256. Ub:RING_E3: UBA52, TRIM61 [SIGNOR]
257. Ub:RING_E3: UBA52, RNF187 [SIGNOR]
258. Ub:RING_E3: UBA52, RNF220 [SIGNOR]
259. Ub:RING_E3: UBA52, RNF123 [SIGNOR]
260. Ub:RING_E3: UBA52, RNF213 [SIGNOR]
261. Ub:RING_E3: UBA52, TRIM68 [SIGNOR]
262. Ub:RING_E3: UBA52, TRIM40 [SIGNOR]
263. Ub:RING_E3: UBA52, TRIM65 [SIGNOR]
264. Ub:RING_E3: UBA52, LRSAM1 [SIGNOR]
265. Ub:RING_E3: UBA52, NHLRC1 [SIGNOR]
266. Ub:RING_E3: UBA52, Q6ZMK1 [SIGNOR]
267. Ub:RING_E3: UBA52, PDZRN4 [SIGNOR]
268. Ub:RING_E3: UBA52, TRIM72 [SIGNOR]
269. Ub:RING_E3: UBA52, RNF19B [SIGNOR]
270. Ub:RING_E3: UBA52, RNF111 [SIGNOR]
271. Ub:RING_E3: UBA52, RNF207 [SIGNOR]
272. Ub:RING_E3: UBA52, TRIM67 [SIGNOR]
273. Ub:RING_E3: UBA52, RFPL4B [SIGNOR]
274. Ub:RBR_E3: UBA52, RNF144B [SIGNOR]
275. Ub:RING_E3: UBA52, TRIM46 [SIGNOR]
276. Ub:RING_E3: UBA52, SH3RF1 [SIGNOR]
277. Ub:RING_E3: UBA52, RNF180 [SIGNOR]
278. Ub:RING_E3: UBA52, ZNF598 [SIGNOR]
279. Ub:RING_E3: UBA52, TRIM74 [SIGNOR]
280. Ub:RING_E3: UBA52, TRIM73 [SIGNOR]
281. Ub:RING_E3: UBA52, TRIM69 [SIGNOR]
282. Ub:RING_E3: UBA52, RNF130 [SIGNOR]
283. Ub:RING_E3: UBA52, TRIM50 [SIGNOR]
284. Ub:RING_E3: UBA52, RNF135 [SIGNOR]
285. Ub:RING_E3: UBA52, TRIM59 [SIGNOR]
286. Ub:RING_E3: UBA52, TRIM48 [SIGNOR]
287. Ub:RING_E3: UBA52, TRIM42 [SIGNOR]
288. Ub:RING_E3: UBA52, TRIM22 [SIGNOR]
289. Ub:RING_E3: UBA52, RNF168 [SIGNOR]
290. Ub:RING_E3: UBA52, RNF175 [SIGNOR]
291. Ub:RING_E3: UBA52, RNF182 [SIGNOR]
292. Ub:RING_E3: UBA52, RNF148 [SIGNOR]
293. Ub:RING_E3: UBA52, RNF152 [SIGNOR]
294. Ub:RING_E3: UBA52, TRIML1 [SIGNOR]
295. Ub:RING_E3: UBA52, WDSUB1 [SIGNOR]
296. Ub:RING_E3: UBA52, ZNF511 [SIGNOR]
297. Ub:RING_E3: UBA52, RNF149 [SIGNOR]
298. Ub:RING_E3: UBA52, RNF169 [SIGNOR]
299. Ub:RING_E3: UBA52, RNF214 [SIGNOR]
300. Ub:RING_E3: UBA52, ZSWIM2 [SIGNOR]
301. Ub:RING_E3: UBA52, TRIM58 [SIGNOR]
302. Ub:RING_E3: UBA52, RNF217 [SIGNOR]
303. Ub:RING_E3: UBA52, RNF128 [SIGNOR]
304. Ub:RING_E3: UBA52, SH3RF2 [SIGNOR]
305. Ub:RING_E3: UBA52, SH3RF3 [SIGNOR]
306. Ub:RING_E3: UBA52, RNF139 [SIGNOR]
307. Ub:RING_E3: UBA52, NSMCE1 [SIGNOR]
308. Ub:RING_E3: UBA52, TRIM41 [SIGNOR]
309. Ub:RING_E3: UBA52, RNF138 [SIGNOR]
310. Ub:RING_E3: UBA52, RNF141 [SIGNOR]
311. Ub:RING_E3: UBA52, RNF133 [SIGNOR]
312. Ub:RING_E3: UBA52, TRIM63 [SIGNOR]
313. Ub:RING_E3: UBA52, RNF166 [SIGNOR]
314. Ub:RING_E3: UBA52, TRIM52 [SIGNOR]
315. Ub:RING_E3: UBA52, TRIM43 [SIGNOR]
316. Ub:RING_E3: UBA52, RNF183 [SIGNOR]
317. Ub:RING_E3: UBA52, RSPRY1 [SIGNOR]
318. Ub:RING_E3: UBA52, NEURL3 [SIGNOR]
319. Ub:RING_E3: UBA52, RNF125 [SIGNOR]
320. Ub:RING_E3: UBA52, TRIM11 [SIGNOR]
321. Ub:RING_E3: UBA52, RMND5B [SIGNOR]
322. Ub:RING_E3: UBA52, RNF185 [SIGNOR]
323. Ub:RING_E3: UBA52, RNF170 [SIGNOR]
324. Ub:RING_E3: UBA52, ZNF521 [SIGNOR]
325. Ub:RING_E3: UBA52, TRIM47 [SIGNOR]
326. Ub:RING_E3: UBA52, RNF145 [SIGNOR]
327. Ub:RING_E3: UBA52, RNF157 [SIGNOR]
328. Ub:RING_E3: UBA52, SCAF11 [SIGNOR]
329. Ub:RING_E3: UBA52, CGRRF1 [SIGNOR]
330. Ub:RING_E3: UBA52, TRIM56 [SIGNOR]
331. Ub:RING_E3: UBA52, TRIM51 [SIGNOR]
332. Ub:RING_E3: UBA52, RNF126 [SIGNOR]
333. Ub:RING_E3: UBA52, TRIM62 [SIGNOR]
334. Ub:RING_E3: UBA52, TRIM34 [SIGNOR]
335. Ub:RING_E3: UBA52, ZNF341 [SIGNOR]
336. Ub:RING_E3: UBA52, TRIM54 [SIGNOR]
337. Ub:RING_E3: UBA52, TRIM55 [SIGNOR]
338. Ub:RING_E3: UBA52, TRIM31 [SIGNOR]
339. Ub:RING_E3: UBA52, TRIM15 [SIGNOR]
340. Ub:RING_E3: UBA52, RNF208 [SIGNOR]
341. Ub:RING_E3: UBA52, RNF167 [SIGNOR]
342. Ub:RING_E3: UBA52, RMND5A [SIGNOR]
343. Ub:RING_E3: UBA52, TRIM45 [SIGNOR]
344. Ub:RING_E3: UBA52, RNF121 [SIGNOR]
345. Ub:RING_E3: UBA52, RNF122 [SIGNOR]
346. Ub:RING_E3: UBA52, Q9HC17 [SIGNOR]
347. Ub:RING_E3: UBA52, TRIM39 [SIGNOR]
348. Ub:RING_E3: UBA52, TRIM36 [SIGNOR]
349. Ub:RING_E3: UBA52, TOPORS [SIGNOR]
350. Ub:RING_E3: UBA52, RNF146 [SIGNOR]
351. Ub:RING_E3: UBA52, RNF186 [SIGNOR]
352. Ub:RING_E3: UBA52, RNF181 [SIGNOR]
353. Ub:RING_E3: UBA52, TRIM10 [SIGNOR]
354. Ub:RING_E3: UBA52, RNF150 [SIGNOR]
355. Ub:RING_E3: UBA52, RNF112 [SIGNOR]
356. Ub:RING_E3: UBA52, PLAGL1 [SIGNOR]
357. Ub:RING_E3: UBA52, TRIM33 [SIGNOR]
358. Ub:RING_E3: UBA52, TRIM35 [SIGNOR]
359. Ub:RING_E3: UBA52, PDZRN3 [SIGNOR]
360. Ub:RING_E3: UBA52, ZBTB12 [SIGNOR]
361. Ub:RING_E3: UBA52, RNF115 [SIGNOR]
362. Ub:RING_E3: UBA52, RNF114 [SIGNOR]
363. Ub:RING_E3: UBA52, TRIM17 [SIGNOR]
364. Ub:RING_E3: UBA52, RNF215 [SIGNOR]
365. UBA52 x4, USP21 x4 [PDB; PDB:3i3t]
366. Ub:RING_E3: TMEM129, UBA52 [SIGNOR]
367. Ub:RING_E3: TRIM43B, UBA52 [SIGNOR]
368. Ub:RING_E3: TRIM49B, UBA52 [SIGNOR]
369. Ub:RING_E3: TRIM64B, UBA52 [SIGNOR]
370. Ub:RING_E3: TRIM64C, UBA52 [SIGNOR]
371. Ub:RING_E3: NEURL1B, UBA52 [SIGNOR]
372. Ub:RING_E3: RNF212B, UBA52 [SIGNOR]
373. Ub:RING_E3: RNF113A, UBA52 [SIGNOR]
374. Ub:RING_E3: MARCHF6, UBA52 [SIGNOR]
375. Ub:RING_E3: TRIM49C, UBA52 [SIGNOR]
376. Ub:RING_E3: UBA52, MARCHF8 [SIGNOR]
377. Ub:RING_E3: UBA52, IRF2BP2 [SIGNOR]
378. Ub:RING_E3: UBA52, MARCHF3 [SIGNOR]
379. Ub:RING_E3: UBA52, MARCHF9 [SIGNOR]
380. Ub:RING_E3: UBA52, IRF2BP1 [SIGNOR]
381. Ub:RING_E3: UBA52, RNF113B [SIGNOR]
382. Ub:RING_E3: UBA52, MARCHF1 [SIGNOR]
383. Ub:RING_E3: UBA52, IRF2BPL [SIGNOR]
384. Ub:RING_E3: UBA52, MARCHF7 [SIGNOR]
385. Ub:RING_E3: UBA52, MARCHF5 [SIGNOR]
386. Ub:RING_E3: UBA52, ANAPC11 [SIGNOR]
387. Ub:RING_E3: UBA52, MARCHF2 [SIGNOR]
388. Ub:RING_E3: UBA52, MARCHF4 [SIGNOR]
389. Ub:RING_E3: MARCHF11, UBA52 [SIGNOR]
390. Ub:RING_E3: TRIM49D1, UBA52 [SIGNOR]
391. Ub:RING_E3: RFPL4AL1, UBA52 [SIGNOR]
392. Ub:RING_E3: UBA52, MARCHF10 [SIGNOR]
393. Ub:RING_E3: UBA52, CCNB1IP1 [SIGNOR]
394. UBA52, FANCD2, FANCI [PDB; PDB:7zf1]
395. UBA52 x2, CALCOCO2 x2 [PDB; PDB:4xkl]
396. USP1, UBA52 [PDB; PDB:7zh3, PDB:7zh4]
397. HT_SC_Cluster345: UBA52, PTGR3 [Compleat]
398. RIGI x8, UBA52 x5, MAVS x8 [PDB; PDB:4p4h]
399. Ub:E1 (UBA1 substrate): UBA1, UBA52 [SIGNOR]
400. Ub:E1 (UBA6 substrate): UBA6, UBA52 [SIGNOR]
401. UBA52 x3, UBE2L3 x2, WWP1 x3 [PDB; PDB:5hpt]
402. Ubiquitinated-Viral_Protein: S, UBA52 [SIGNOR]
403. Ubiquitinated-Viral_Protein: S, UBA52 [SIGNOR]
404. Ubiquitinated-Viral_Protein: N, UBA52 [SIGNOR]
405. Ubiquitinated-Viral_Protein: 6, UBA52 [SIGNOR]
406. Ubiquitinated-Viral_Protein: gL, UBA52 [SIGNOR]
407. Ubiquitinated-Viral_Protein: gH, UBA52 [SIGNOR]
408. Ubiquitinated-Viral_Protein: 3b, UBA52 [SIGNOR]
409. Ubiquitinated-Viral_Protein: UBA52, 8a [SIGNOR]
410. Ubiquitinated-Viral_Protein: UBA52, 8b [SIGNOR]
411. Ub:HECT_E3: UBA52, WWP1 [PDB, SIGNOR; PDB:5hps]
412. Ubiquitinated-Viral_Protein: LF2, UBA52 [SIGNOR]
413. Ub:HECT_E3: UBA52, NEDD4L [PDB, SIGNOR; PDB:5hpk]
414. Ub:HECT_E3: UBA52, SMURF2 [PDB, SIGNOR; PDB:7m3q]
415. USP1, UBA52, WDR48, FANCD2, FANCI [PDB; PDB:7ay1]
416. Ubiquitinated-Viral_Protein: BRLF1, UBA52 [SIGNOR]
417. Ubiquitinated-Viral_Protein: BPLF1, UBA52 [SIGNOR]
418. Ubiquitinated-Viral_Protein: BLLF1, UBA52 [SIGNOR]
419. Ubiquitinated-Viral_Protein: BZLF2, UBA52 [SIGNOR]
420. Ubiquitinated-Viral_Protein: BZLF1, UBA52 [SIGNOR]
421. Ubiquitinated-Viral_Protein: EBNA1, UBA52 [SIGNOR]
422. Ubiquitinated-Viral_Protein: BGLF5, UBA52 [SIGNOR]
423. Ubiquitinated-Viral_Protein: BGLF4, UBA52 [SIGNOR]
424. UBA52 x2 [PDB; PDB:4pij, PDB:5j8p, PDB:3vdz, PDB:4pig, PDB:4pih, PDB:5jbv]
425. Ub:RBR_E3: PRKN x2, UBA52 x2 [PDB, SIGNOR; PDB:8ikv, PDB:8ik6, PDB:8ikt, PDB:8ikm]
426. UBB x2, UBA52 x2 [PDB; PDB:5goj, PDB:5goc, PDB:5gob, PDB:5gok, PDB:5go7, PDB:5gog, PDB:5jby, PDB:5go8]
427. RPL35A, RPL7, RPL17, RPL13, RPL9, RPL22, RPL4, RPL3, RPL13A, RPL35, RPL27A, RPL5, RPL21, RPL28, RPL29, RPL34, RPL14, RPL26, RPL15, RPL27, RPL37A, RPL37, RPL7A, RPL23A, RPL30, RPL39, RPL31, RPL32, RPL11, RPL8, UBA52, RPL38, RPL24, RPL36A, RPL19, RPL18A, RPL6, RPL18, RPL10L, PA2G4, RPL36 [PDB; PDB:7bhp]
428. RPL35A, RPL7, RPL17, RPL13, RPL9, RPL22, RPL4, RPL3, RPL13A, RPL35, RPL27A, RPL5, RPL21, RPL28, RPL29, RPL34, RPL14, RPL26, RPL15, RPL27, RPL37A, RPL37, RPL7A, RPL23A, RPL23, RPL30, RPL39, RPL31, RPL32, RPL11, RPL8, UBA52, RPL38, RPL24, RPL36A, RPL19, RPL18A, RPL6, RPL18, RPL10L, RPL36 [PDB; PDB:8qyx]
429. RPL35A, RPL7, RPL17, RPL13, RPL10, RPL9, RPL22, RPL4, RPL3, RPL13A, RPL35, RPL27A, RPL5, RPL21, RPL28, RPL29, RPL34, RPL14, EIF6, RPL26, RPL15, RPL27, RPL37A, RPL37, RPL7A, RPL23A, RPL23, RPL30, RPL39, RPL31, RPL32, RPL11, RPL8, UBA52, RPL38, RPL24, RPL36A, RPL19, RPL18A, RPL6, RPL18, RPL36 [PDB; PDB:8a3d]
430. UFL1, RPL35A, RPL7, RPL17, RPL13, RPL10, RPL9, RPL22, RPL4, RPL3, RPL13A, RPL35, RPL27A, RPL5, RPL21, RPL28, RPL29, RPL34, RPL14, RPL26, RPL15, RPL27, RPL37A, RPL37, RPL7A, RPL23A, RPL23, RPL30, RPL39, RPL31, RPL32, RPL11, RPL8, UBA52, RPL38, RPL24, RPL36A, RPL19, RPL18A, RPL6, RPL18, RPL36 [PDB; PDB:8qfd]
431. RPL35A, RPL7, RPL17, RPL13, RPL10, RPL9, RPL22, RPL4, RPL3, RPL13A, RPL35, RPL27A, RPL5, RPL21, RPL28, RPL29, RPL34, RPL14, RPL26, RPL15, RPL27, RPL37A, RPL37, RPL7A, RPL23A, RPL23, RPL30, RPL39, RPL31, RPL32, RPL11, RPL8, RPL41, UBA52, RPL38, RPL24, RPL36A, RPL19, RPL18A, RPL6, RPL18, RPL36 [PDB; PDB:7f5s]
432. C9JNW5, RPL35A, RPL7, RPL17, RPL13, RPL9, RPL4, RPL3, RPL13A, RPL35, RPL27A, RPL5, RPL21, RPL28, RPL29, RPL34, RPL14, RPL26, RPL15, RPL27, RPL37A, RPL37, RPL7A, RPL23A, RPL23, RPL30, RPL39, RPL31, RPL32, RPL11, RPL8, UBA52, RPL38, RPL36A, RPL19, RPL18A, RPL6, RPL18, Q7Z4W8, RPL10L, PA2G4, RPL36 [PDB; PDB:8ujc]
433. RPL35A, RPL7, RPL17, RPL13, RPL10, RPL9, RPL22, RPL4, RPL3, RPL13A, RPL35, RPL27A, RPL5, RPL21, RPL28, RPL29, RPL34, RPL14, EIF6, RPL26, RPL15, RPL27, RPL37A, RPL37, RPL7A, RPL23A, RPL23, RPL30, RPL39, RPL31, RPL32, RPL11, RPL8, UBA52, RPL38, RPL24, RPL36A, RPL19, RPL18A, RPL6, RPL18, ZNF622, RPL36 [PDB; PDB:9gmo]
434. RPL35A, RPL7, RPL17, RPL13, RPL9, RPL22, RPL4, RPL3, RPL13A, RPL35, RPL27A, RPL5, RPL21, RPL28, RPL29, RPL34, RPL14, RPL26, RPL15, RPL27, RPL37A, RPL37, RPL7A, RPL23A, RPL23, RPL30, RPL39, RPL31, RPL10A, RPL32, RPL11, RPL8, RPL41, UBA52, RPL38, RPL24, RPL36A, RPL19, RPL18A, RPL6, RPL18, RPL10L, RPL36 [PDB; PDB:6y6x]
435. RPL35A, RPL7, RPL17, RPL13, RPL9, RPL22, RPL4, RPL3, RPL13A, RPL35, RPL27A, RPL5, RPL21, RPL28, RPL29, RPL34, RPL14, EIF6, RPL26, RPL15, RPL27, RPL37A, RPL37, RPL7A, RPL23A, RPL23, RPL30, RPL39, RPL31, RPL10A, RPL32, RPL11, RPL8, UBA52, RPL38, RPL24, RPL36A, RPL19, RPL18A, RPL6, RPL18, ZNF622, NMD3, RPL10L, RPL36 [PDB; PDB:6lqm]
436. UFL1, RPL35A, RPL7, RPL17, RPL13, RPL9, RPL22, RPL4, RPL3, RPL13A, RPL35, RPL27A, RPL5, RPL21, RPL28, RPL29, RPL34, RPL14, RPL26, RPL15, RPL27, RPL37A, RPL37, UFM1, RPL7A, RPL23A, RPL23, RPL30, RPL39, RPL31, RPL10A, RPL32, RPL11, RPL8, UBA52, RPL38, RPL24, RPL36A, RPL19, RPL18A, RPL6, RPL18, DDRGK1, CDK5RAP3, RPL10L, RPL36 [PDB; PDB:8oj5]
437. UFL1, RPL35A, RPL7, RPL17, RPL13, RPL9, RPL22, RPL4, RPL3, RPL13A, RPL35, RPL27A, RPL5, RPL21, RPL28, RPL29, RPL34, RPL14, EIF6, RPL26, RPL15, RPL27, RPL37A, RPL37, UFM1, RPL7A, RPL23A, RPL23, RPL30, RPL39, RPL31, RPL10A, RPL32, RPL11, RPL8, UBA52, RPL38, RPL24, RPL36A, RPL19, RPL18A, RPL6, RPL18, DDRGK1, CDK5RAP3, RPL10L, RPL36 [PDB; PDB:8ohd]
438. NEMF, LTN1, UFL1, RPLP0, RPL35A, RPL7, RPL17, RPL13, RPL12, RPL9, RPL22, RPL4, RPL3, RPL13A, RPL35, RPL27A, RPL5, RPL21, RPL28, RPL29, RPL34, RPL14, RPL26, RPL15, RPL27, RPL37A, RPL37, UFM1, RPL7A, RPL23A, RPL23, RPL30, RPL39, RPL31, RPL10A, RPL32, RPL11, RPL8, UBA52, RPL38, RPL24, RPL36A, RPL19, RPL18A, RPL6, RPL18, DDRGK1, CDK5RAP3, RPL10L, RPL36 [PDB; PDB:9gy4]
439. UFL1, RPL35A, RPL7, RPL17, RPL13, RPL9, RPL22, RPL4, RPL3, RPL13A, RPL35, RPL27A, RPL5, RPL21, RPL28, RPL29, RPL34, RPL14, EIF6, SEC61G, SEC61B, RPL26, RPL15, RPL27, RPL37A, SEC61A1, RPL37, UFM1, RPL7A, RPL23A, RPL23, RPL30, RPL39, RPL31, RPL10A, RPL32, RPL11, RPL8, UBA52, RPL38, RPL24, RPL36A, RPL19, RPL18A, RPL6, RPL18, DDRGK1, CDK5RAP3, RPL10L, RPL36 [PDB; PDB:8oj0]
440. 60S cytosolic large ribosomal subunit: RPLP1, RPLP2, RPLP0, RPL35A, RPL7, RPL17, RPL13, RPL10, RPL12, RPL9, RPL4, RPL3, RPL13A, RPL35, RPL27A, RPL5, RPL21, RPL28, RPL29, RPL34, RPL14, RPL15, RPL27, RPL37A, RPL37, RPL7A, RPL23A, RPL23, RPL30, RPL39, RPL31, RPL10A, RPL32, RPL11, RPL8, RPL41, UBA52, RPL38, RPL24, RPL19, RPL18A, RPL6, RPL18, RPL36 [ComplexPortal; PMID 25901680, 14755292, 30075139]
441. 60S ribosomal subunit, cytoplasmic: RPLP1, RPLP2, RPLP0, RPL35A, RPL7, RPL17, RPL13, RPL10, RPL12, RPL9, RPL22, RPL4, RPL3, RPL13A, RPL35, RPL27A, RPL5, RPL21, RPL28, RPL29, RPL34, RPL14, RPL26, RPL15, RPL27, RPL37A, RPL37, RPL7A, RPL23A, RPL23, RPL30, RPL39, RPL31, RPL10A, RPL32, RPL11, RPL8, RPL41, UBA52, RPL38, RPL24, RPL36A, RPL19, RPL18A, RPL6, RPL18, RPL36 [CORUM, Compleat, KEGG-MEDICUS; PMID 14681386]
442. 60S cytosolic large ribosomal subunit, testis-specific variant: RPLP1, RPLP2, RPLP0, RPL35A, RPL7, RPL17, RPL13, RPL12, RPL9, RPL4, RPL3, RPL13A, RPL35, RPL27A, RPL5, RPL21, RPL28, RPL29, RPL34, RPL14, RPL15, RPL27, RPL37A, RPL37, RPL7A, RPL23A, RPL23, RPL30, RPL31, RPL10A, RPL32, RPL11, RPL8, RPL41, UBA52, RPL38, RPL24, RPL19, RPL18A, RPL6, RPL18, RPL39L, RPL10L, RPL36 [ComplexPortal; PMID 25901680, 14755292, 30075139]
443. 60S cytosolic large ribosomal subunit: RPLP1, RPLP2, RPLP0, RPL35A, RPL7, RPL17, RPL13, RPL10, RPL12, RPL9, RPL22, RPL4, RPL3, RPL13A, RPL35, RPL27A, RPL5, RPL21, RPL28, RPL29, RPL34, RPL14, RPL26, RPL15, RPL27, RPL37A, RPL37, RPL7A, RPL23A, RPL23, RPL30, RPL39, RPL31, RPL10A, RPL32, RPL11, RPL8, RPL41, UBA52, RPL38, RPL24, RPL36A, RPL19, RPL18A, RPL6, RPL18, RPL22L1, RPL3L, RPL36AL, RPL39L, RPL10L, RPL26L1, RPL36 [SIGNOR]
444. cytoplasmic ribosomal large subunit: RPLP1, RPLP2, RPLP0, RPL35A, RPL7, RPL17, RPL13, RPL10, RPL12, RPL9, RPL22, RPL4, RPL3, RPL13A, RPL35, RPL27A, RPL5, RPL21, RPL29, RPL34, RPL14, RPL26, RPL15, RPL27, RPL37A, RPL37, RPL7A, RPL23A, RPL23, RPL30, RPL39, RPL31, RPL10A, RPL32, RPL11, RPL8, UBA52, RPL38, RPL24, RPL36A, RPL19, RPL18A, RPL6, RPL18, RPL7L1, RPL22L1, RPL3L, RPL36AL, RPL39L, RPL10L, RPL26L1, RPL36 [Compleat; PMID 11983894]
445. 60S cytosolic large ribosomal subunit, striated muscle variant: RPLP1, RPLP2, RPLP0, RPL35A, RPL7, RPL17, RPL13, RPL10, RPL12, RPL9, RPL4, RPL13A, RPL35, RPL27A, RPL5, RPL21, RPL28, RPL29, RPL34, RPL14, RPL15, RPL27, RPL37A, RPL37, RPL7A, RPL23A, RPL23, RPL30, RPL39, RPL31, RPL10A, RPL32, RPL11, RPL8, RPL41, UBA52, RPL38, RPL24, RPL36A, RPL19, RPL18A, RPL6, RPL18, RPL3L, RPL36 [ComplexPortal; PMID 26684695, 30075139, 25901680, 36517592, 34081545, 14755292]
446. J3KQN4, RPS17, RPSA, RPS2, RPL35A, RPL7, RPL17, RPS3, RPS12, RPL13, RPL9, RPL22, RPL4, RPS19, RPL3, RPL13A, RPS27, RPL35, RPL5, RPL21, RPL28, RPS9, RPS5, RPS10, RPL29, RPL34, RPL14, RPS20, RPS3A, RPL26, RPL15, RPL37A, RPL37, RPS7, RPS8, RPS15A, RPS16, RPS14, RPS23, RPS18, RPS29, RPS13, RPS11, RPL7A, RPS4X, RPL23A, RPS6, RPL23, RPS15, RPS24, RPS25, RPS26, RPS28, FAU, RPL30, RPL39, RPL31, RPL32, RPL11, RPL8, RPL41, UBA52, RPL38, RPS21, RACK1, RPL24, RPL19, RPL18A, RPL6, RPL18, RPL36, X5D2T3 [PDB; PDB:7xnx]
447. J3KQN4, RPS17, RPSA, RPS2, RPL35A, RPL7, RPL17, RPS3, RPS12, RPL13, RPL9, RPL22, RPL4, RPS19, RPL3, RPL13A, RPS27, RPL35, RPL27A, RPL5, RPL21, RPL28, RPS9, RPS5, RPS10, RPL29, RPL34, RPL14, RPS20, RPS3A, RPL26, RPL15, RPL37A, RPL37, RPS7, RPS8, RPS15A, RPS16, RPS14, RPS23, RPS18, RPS29, RPS13, RPS11, RPL7A, RPS4X, RPL23A, RPS6, RPL23, RPS15, RPS24, RPS25, RPS26, RPS28, FAU, RPL30, RPL39, RPL31, RPL32, RPL11, RPL8, RPL41, RPS27A, UBA52, RPL38, RPS21, RACK1, RPL24, RPL19, RPL18A, RPL6, RPL18, RPL36, X5D2T3 [PDB; PDB:7xny]
448. RPS17, RPSA, RPS2, RPL35A, RPL7, RPL17, RPS3, RPS12, RPL13, RPL9, RPL22, RPL4, RPS19, RPL3, RPL13A, RPS27, RPL35, RPL27A, RPL5, RPL21, RPL28, RPS9, RPS5, RPS10, RPL34, RPL14, RPS20, RPS3A, RPL26, RPL15, RPL27, RPL37A, RPL37, RPS7, RPS8, RPS15A, RPS16, RPS14, RPS23, RPS18, RPS29, RPS13, RPS11, RPL7A, RPS4X, RPL23A, RPS6, RPL23, RPS15, RPS24, RPS25, RPS26, RPS28, RPL30, RPL39, RPL31, RPL10A, RPL32, RPL11, RPL8, RPL41, RPS27A, UBA52, RPL38, RPS21, RACK1, RPL24, RPL36A, RPL19, RPL18A, RPL6, RPL18, RPL10L, RPL36 [PDB; PDB:5lks]
449. RPS17, RPSA, RPS2, RPL35A, RPL7, RPL17, RPS3, RPS12, RPL13, RPL10, RPL9, RPL22, RPL4, RPS19, RPL3, RPL13A, RPS27, RPL35, RPL27A, RPL5, RPL21, RPL28, RPS9, RPS5, RPS10, RPL29, RPL34, RPL14, RPS20, RPS3A, RPL26, RPL15, RPL27, RPL37A, RPL37, RPS7, RPS8, RPS15A, RPS16, RPS14, RPS23, RPS18, RPS29, RPS13, RPS11, RPL7A, RPS4X, RPL23A, RPS6, RPL23, RPS15, RPS24, RPS25, RPS26, RPS28, FAU, RPL30, RPL39, RPL31, RPL32, RPL11, RPL8, RPL41, RPS27A, UBA52, RPL38, RPS21, RACK1, RPL24, RPL36A, RPL19, RPL18A, RPL6, RPL18, RPL36 [PDB; PDB:6oli]